Organism: Pseudomonas fluorescens (strain ATCC BAA-477 / NRRL B-23932 / Pf-5)

Sub-pathway: L-glutamate and succinate from L-arginine
Step 2 of 5: N-succinylarginine dihydrolase, gene astB (PFL_4511), UniProt Q4K838, EC 3.5.3.23
  N(2)-succinyl-L-arginine + 2 H2O + 2 H(+) = N(2)-succinyl-L-ornithine + 2 NH4(+) + CO2 [RHEA:19533]
  Function: Catalyzes the hydrolysis of N(2)-succinylarginine into N(2)-succinylornithine, ammonia and CO(2).
  Evidence for the pathway: by sequence model
Step 4 of 5: N-succinylglutamate 5-semialdehyde dehydrogenase, gene astD (PFL_4512), UniProt Q4K837, EC 1.2.1.71
  N-succinyl-L-glutamate 5-semialdehyde + NAD(+) + H2O = N-succinyl-L-glutamate + NADH + 2 H(+) [RHEA:10812]
  Function: Catalyzes the NAD-dependent reduction of succinylglutamate semialdehyde into succinylglutamate.
  Evidence for the pathway: by sequence model
Step 5 of 5: Succinylglutamate desuccinylase, gene astE (PFL_4509), UniProt Q4K840, EC 3.5.1.96
  N-succinyl-L-glutamate + H2O = L-glutamate + succinate [RHEA:15169]
  Cofactors: Zn(2+)
  Evidence for the pathway: by sequence model

Pathway: L-arginine degradation via AST pathway (amino-acid degradation) in Pseudomonas fluorescens (strain ATCC BAA-477 / NRRL B-23932 / Pf-5).
